Participants:
- 5-epi-5-F2t-IsoP [5-epi-5-F2t-IsoP(1−)]: CHEBI:229787; formula C20H33O5, charge -1; SMILES CCCCC/C=C\C[C@@H]1[C@H](/C=C/[C@H](O)CCCC(=O)[O-])[C@@H](O)C[C@H]1O
- UDP-alpha-D-glucuronate [UDP-α-D-glucuronate(3−)]: CHEBI:58052; formula C15H19N2O18P2, charge -3; SMILES O=C([O-])[C@H]1O[C@H](OP(=O)([O-])OP(=O)([O-])OC[C@H]2O[C@@H](n3ccc(=O)[nH]c3=O)[C@H](O)[C@@H]2O)[C@H](O)[C@@H](O)[C@@H]1O
- 5-epi-5-F2t-IsoP-glucuronide [5-epi-5-F2t-IsoP-glucuronide(2−)]: CHEBI:229788; formula C26H40O11, charge -2; SMILES CCCCC/C=C\C[C@@H]1[C@H](/C=C/[C@@H](CCCC(=O)[O-])O[C@@H]2O[C@H](C(=O)[O-])[C@@H](O)[C@H](O)[C@H]2O)[C@@H](O)C[C@H]1O
- UDP [UDP(3−)]: CHEBI:58223; formula C9H11N2O12P2, charge -3; SMILES O=c1ccn([C@@H]2O[C@H](COP(=O)([O-])OP(=O)([O-])[O-])[C@@H](O)[C@H]2O)c(=O)[nH]1
- H(+) [hydron]: CHEBI:15378; formula H, charge 1; SMILES [H+]
Reaction SMILES (left to right): CCCCC/C=C\C[C@@H]1[C@H](/C=C/[C@H](O)CCCC(=O)[O-])[C@@H](O)C[C@H]1O.O=C1C=CN([C@@H]2O[C@H](COP(=O)([O-])OP(=O)([O-])O[C@H]3O[C@H](C(=O)[O-])[C@@H](O)[C@H](O)[C@H]3O)[C@@H](O)[C@H]2O)C(=O)N1>>CCCCC/C=C\C[C@@H]1[C@H](/C=C/[C@@H](CCCC(=O)[O-])O[C@@H]2O[C@H](C(=O)[O-])[C@@H](O)[C@H](O)[C@H]2O)[C@@H](O)C[C@H]1O.O=C1C=CN([C@@H]2O[C@H](COP(=O)([O-])OP(=O)([O-])[O-])[C@@H](O)[C@H]2O)C(=O)N1.[H+]
Status: approved, chemically balanced.

Enzymes curated in Swiss-Prot (7 proteins, 3 organisms):
- Homo sapiens (Human): UGT1A9, UDP-glucuronosyltransferase 1A9 (O60656; physiological direction left-to-right; experimental; PMID:38211441); UGT2B7, UDP-glucuronosyltransferase 2B7 (P16662; physiological direction left-to-right; experimental; PMID:38211441); UGT1A7, UDP-glucuronosyltransferase 1A7 (Q9HAW7; physiological direction left-to-right; experimental; PMID:38211441)
- Mus musculus (Mouse): Ugt1a9, UDP-glucuronosyltransferase 1A9 (Q62452; physiological direction left-to-right; by similarity); Ugt1a7, UDP-glucuronosyltransferase 1A7 (Q6ZQM8; physiological direction left-to-right; by similarity)
- Rattus norvegicus (Rat): Ugt2b7, UDP-glucuronosyltransferase 2B7 (Q62789; physiological direction left-to-right; by similarity); Ugt1a7, UDP-glucuronosyltransferase 1A7 (Q64633; physiological direction left-to-right; by similarity)

Literature: PMID:38211441

These participants make up RHEA:79911: 5-epi-5-F2t-IsoP + UDP-alpha-D-glucuronate = 5-epi-5-F2t-IsoP-glucuronide + UDP + H(+)
